A compound

Properties
Formula: C6H11O5SR

Reactions
this compound + H2O <=> Thiol + Sugar (R01237, EC 3.2.1.147)

Classification
Glycosides > S-glycosides

Name of this compound: Thioglucoside
KEGG compound C02085

Comment
Generic compound in reaction hierarchy

Cross-references
PubChem: 5170
ChEBI: 9553
